methanethiosulfonate ethylammonium
Homo sapiens, Comparative Toxicogenomics Database, MeSH C093171

Methanethiosulfonate ethylammonium results in decreased activity of protein:
- SLC22A4 (PMID 25490951)
